SynGO synapse annotation of Eps8
Organism: Rattus norvegicus
Type: Gene Ontology causal activity model
Rationale: Immunolocalization data of EM suggest that Eps8 is closely associated with the postsynaptic apparatus. Immunostaining of the PSDs was evident in both granule cell and unipolar brush cells (UBCs) dendrites in cerebellum.. Experimental description: Young (26 day-old) Wistar albino males and adult (200-250g of body weight) Sprague-Dawley rats of both sex were purchased from a commercial breeder (Harlan, Indianapolis, IN) and processed according to approved guidelines.
Gene products: Eps8

Annotated activities:
1. activity of Eps8 [electron microscopy, immunodetection assay: PMID 17223277]
   occurs in: postsynaptic density (part of glutamatergic synapse (part of cerebellum)) [PMID 17223277]